Caption: Overview of the purinergic signaling cascade.The purinergic pathway is comprised by several purine-hydrolyzing enzymes expressed on the cell surface, generally known as ectoenzymes, including E-NTPDase, E-NPP and E-5′-NT, that sequentially degrade nucleotides in a series of coordinated reactions. The resulting nucleoside adenosine (Ado) can be subsequently converted to inosine (Ino) by adenosine deaminase (ADA). Signaling molecules bind to ionotropic P2X receptors and metabotropic P2Y receptors depending on the affinity of each receptor for their nucleotide agonists. The four subtypes of P1 types have affinity to adenosine and are all G-protein-coupled receptors (GPCRs). The binding of the purinergic mediators to their specific receptors on the cell surface can turn on or off downstream signaling cascades leading to different cellular outcomes. Source: Authors artwork.
Paper: Diabetes and hypertension: Pivotal involvement of purinergic signaling. Karine Paula Reichert, et al. Biomed Pharmacother. 2021 May;137:111273-111273. PMC7846467, Fig. 1
Pathway figure: Diabetes and hypertension: Pivotal involvement of purinergic signaling
